MNXR170562: reaction in the MetaNetX namespace

Reaction: (S,S)-2-(9Z-octadecenoyl)-sn-glycero-1-phospho-(2'-(9Z-octadecenoyl)-1'-sn-glycerol) + H2O = (9Z)-octadecenoate + H(+) + (S,S)-2-(9Z-octadecenoyl)-sn-glycero-1-phospho-(1'-sn-glycerol)
Mass and charge balanced.
Compounds:
- (S,S)-2-(9Z-octadecenoyl)-sn-glycero-1-phospho-(2'-(9Z-octadecenoyl)-1'-sn-glycerol) (MNXM106103; chebi:139156), C42H78O10P, charge -1, SMILES CCCCCCCC/C=C\CCCCCCCC(=O)O[C@@H](CO)COP(=O)([O-])OC[C@H](CO)OC(=O)CCCCCCC/C=C\CCCCCCCC
- H2O (WATER; mnx:WATER), H2O, charge 0, SMILES [H]O[H]
- (9Z)-octadecenoate (MNXM1364393; chebi:30823), C18H33O2, charge -1, SMILES CCCCCCCC/C=C\CCCCCCCC(=O)[O-]
- H(+) (MNXM1; mnx:PROTON), H, charge 1, SMILES [H+]
- (S,S)-2-(9Z-octadecenoyl)-sn-glycero-1-phospho-(1'-sn-glycerol) (MNXM745713; chebi:139157), C24H46O9P, charge -1, SMILES CCCCCCCC/C=C\CCCCCCCC(=O)O[C@@H](CO)COP(=O)([O-])OC[C@@H](O)CO

The same reaction in each source database:
- Rhea 55716: (S,S)-2-(9Z-octadecenoyl)-sn-glycero-1-phospho-(2'-(9Z-octadecenoyl)-1'-sn-glycerol) + H2O = (S,S)-2-(9Z-octadecenoyl)-sn-glycero-1-phospho-(1'-sn-glycerol) + (9Z)-octadecenoate + H(+)
